Organism: Bos taurus
Type: enzyme
General function: Involved in receptor activity

Associated metabolites
Serotonin

Protein: 5-hydroxytryptamine serotonin receptor 1B (gene HTR1B, UniProt A1Y9Q3, BMDBP02219)